Organism: Clostridium perfringens (strain ATCC 13124 / DSM 756 / JCM 1290 / NCIMB 6125 / NCTC 8237 / Type A)

Sub-pathway: biotin from 7,8-diaminononanoate
Step 1 of 2: ATP-dependent dethiobiotin synthetase BioD, gene bioD (CPF_1794), UniProt Q0TQ60, EC 6.3.3.3
  (7R,8S)-7,8-diammoniononanoate + CO2 + ATP = (4R,5S)-dethiobiotin + ADP + phosphate + 3 H(+) [RHEA:15805]
  Cofactors: Mg(2+)
  Location: Cytoplasm
  Evidence for the pathway: by sequence model
Step 2 of 2: Biotin synthase, gene bioB (CPF_1795), UniProt Q0TQ59, EC 2.8.1.6
  (4R,5S)-dethiobiotin + (sulfur carrier)-SH + 2 reduced [2Fe-2S]-[ferredoxin] + 2 S-adenosyl-L-methionine = (sulfur carrier)-H + biotin + 2 5'-deoxyadenosine + 2 L-methionine + 2 oxidized [2Fe-2S]-[ferredoxin] [RHEA:22060]
  Cofactors: [4Fe-4S] cluster, [2Fe-2S] cluster
  Function: Catalyzes the conversion of dethiobiotin (DTB) to biotin by the insertion of a sulfur atom into dethiobiotin via a radical-based mechanism.
  Evidence for the pathway: by sequence model

Pathway: biotin biosynthesis (cofactor biosynthesis) in Clostridium perfringens (strain ATCC 13124 / DSM 756 / JCM 1290 / NCIMB 6125 / NCTC 8237 / Type A).
